# Bleomycin hydrolase (gene BLMH, UniProt Q13867, HMDBP12685); also called BH, BLM hydrolase, BMH

Organism: Homo sapiens
EC: 3.4.22.40
Specific function: The normal physiological role of BLM hydrolase is unknown, but it catalyzes the inactivation of the antitumor drug BLM (a glycopeptide) by hydrolyzing the carboxamide bond of its B-aminoalaninamide moiety thus protecting normal and malignant cells from BLM toxicity.
Domains: Peptidase_C1_2 (PF03051)

## Associated metabolites
bleomycin B2

## Gene Ontology
Biological process: response to drug; proteolysis; response to toxin; homocysteine catabolic process; protein polyubiquitination
Cellular component: cytosol; cytoplasm; extracellular vesicular exosome; nucleus
Molecular function: identical protein binding; carboxypeptidase activity; aminopeptidase activity; cysteine-type peptidase activity; cysteine-type endopeptidase activity

## References
PMID 14702039, PMID 15489334, PMID 19608861, PMID 21269460, PMID 8620487, PMID 8639621, PMID 10404591